2-oxoglutarate dehydrogenase complex
Organism: Escherichia coli K-12
Complex Portal accession: CPX-3921
Also called: alpha-Ketoglutarate dehydrogenase complex; OGDH complex; dihydrolipoamide S-succinyltransferase complex
Assembly: Hetero28-mer

Multi-enzyme complex that catalyzes the conversion of 2-oxoglutarate (2-ketoglutarate) to succinyl-CoA and CO2, with the production of NADH, during the citric acid cycle. It contains multiple copies of three enzymatic components: 2-oxoglutarate dehydrogenase (E1), dihydrolipoamide succinyltransferase (E2) and lipoamide dehydrogenase (E3). 2-oxoglutarate is bound and decarboxylated by sucA, sucB catalyzes the transfer of a succinyl group from the S-succinyldihydrolipoyl moiety to coenzyme A, forming succinyl-CoA and lpdA catalyzes the transfer of electrons to the ultimate acceptor, NAD.

Properties: sucA and lpdA are recruited through direct interaction with sucB, which is an oligomeric enzyme with structurally distinct domains that are linked by flexible regions of polypeptide chain of 28–50 residues that are rich in Ala and Pro.

Gene Ontology: oxoglutarate dehydrogenase complex (GO:0045252); dihydrolipoyllysine-residue succinyltransferase activity (GO:0004149); tricarboxylic acid cycle (GO:0006099); cytoplasm (GO:0005737); oxoglutarate dehydrogenase (succinyl-transferring) activity (GO:0004591); dihydrolipoyl dehydrogenase activity (GO:0004148)

Components:
- FAD(3-) (CHEBI:57692), 2 copies
- thiamine(1+) diphosphate(3-) (CHEBI:58937)
- (R)-lipoate (CHEBI:83088)
- lpdA (Dihydrolipoyl dehydrogenase, UniProt P0A9P0), 2 copies
- sucA (2-oxoglutarate dehydrogenase E1 component, UniProt P0AFG3), 12 copies
- sucB (Dihydrolipoyllysine-residue succinyltransferase component of 2-oxoglutarate dehydrogenase complex, UniProt P0AFG6), 24 copies

EC: 2.3.1.61, 1.2.4.2, 1.8.1.4
Evidence: biological system reconstruction evidence based on inference from background scientific knowledge used in manual assertion (ECO:0005547)
References: PMID 16338405